Organism: Escherichia coli K-12 MG1655
Source: RegulonDB 14.5
Regulator type: transcription factor
Targets: 93 genes (89 activated, 4 repressed, 0 both)
Site symmetry: inverted-repeat
Sequences: binding site in capitals, flanks in lower case

Regulated transcription units and genes:
- mglBAC (promoter mglBp2, sigma38): mglB, D-galactose/methyl-galactoside ABC transporter periplasmic binding protein; mglA, D-galactose/methyl-galactoside ABC transporter ATP binding subunit; mglC, D-galactose/methyl-galactoside ABC transporter membrane subunit
    repressor; weak evidence (gene expression analysis). PMID 11287152
- nfrB: nfrB, cyclic di-3',5'-guanylate-activated glycosyltransferase
    activator; weak evidence (gene expression analysis). PMID 34903052
- csgC: csgC, curlin chaperone
    activator; weak evidence (chip-pcr evidence used in manual assertion; chip-seq evidence used in manual assertion; high-throughput rna-seq evidence). PMID 25275371
- ymdAB-clsC: ymdA, uncharacterized protein YmdA; ymdB, 2'-O-acetyl-ADP-ribose deacetylase, regulator of RNase III activity; clsC, cardiolipin synthase C
    activator; weak evidence (chip-pcr evidence used in manual assertion; chip-seq evidence used in manual assertion; gene expression analysis; high-throughput rna-seq evidence). PMID 25275371
- ptsH: ptsH, phosphocarrier protein HPr
    activator, site gcggttgaacATCTGGTTAAACTGATGGCGGAACTCGAGTAATTTCCCGGGTTcttttaaaaa at 247.0 from the first gene; weak evidence (a person inferred or reviewed a computer inference of sequence function based on similarity to a consensus sequence.; high-throughput genomic selex-chip evidence; electrophoretic mobility shift assay with purified protein evidence; northern blot for expression pattern analysis evidence). PMID 36835109
- fruB: fruB, fructose-specific PTS multiphosphoryl transfer protein FruB
    activator, site gggtttgcagAGCGCCCGCAATACCGGTGAGAAAGGCAACGATTAAAAACGCCgtcgaggtca at -442.0 from the first gene; weak evidence (a person inferred or reviewed a computer inference of sequence function based on similarity to a consensus sequence.; high-throughput genomic selex-chip evidence; electrophoretic mobility shift assay with purified protein evidence; northern blot for expression pattern analysis evidence). PMID 36835109
- setB: setB, sugar exporter SetB
    activator, site tgacctcgacGGCGTTTTTAATCGTTGCCTTTCTCACCGGTATTGCGGGCGCTctgcaaaccc at 74.0 from the first gene; weak evidence (a person inferred or reviewed a computer inference of sequence function based on similarity to a consensus sequence.; high-throughput genomic selex-chip evidence; electrophoretic mobility shift assay with purified protein evidence; northern blot for expression pattern analysis evidence). PMID 36835109
- pfkA: pfkA, 6-phosphofructokinase 1
    activator; unrated evidence (electrophoretic mobility shift assay with purified protein evidence; northern blot for expression pattern analysis evidence). PMID 36835109
- epd: epd, D-erythrose-4-phosphate dehydrogenase
    activator, site agcgcttgatTAGTCGTAAAATTGCGGGAGGATTAACGCGGCAAGTAGCCGAAGcattttatgc at -419.5 from the first gene; weak evidence (a person inferred or reviewed a computer inference of sequence function based on similarity to a consensus sequence.; high-throughput genomic selex-chip evidence; electrophoretic mobility shift assay with purified protein evidence; northern blot for expression pattern analysis evidence). PMID 36835109
- adhE: adhE, fused acetaldehyde-CoA dehydrogenase and Fe-dependent alcohol dehydrogenasealdehyde/alcohol dehydrogenase AdhE
    activator, site tagccataaaTAAGGTTGAAAAGACGCGCTGACAATACGCCTTTTGACAGCATTtttcacctcc at -413.5 from the first gene; weak evidence (a person inferred or reviewed a computer inference of sequence function based on similarity to a consensus sequence.; high-throughput genomic selex-chip evidence; electrophoretic mobility shift assay with purified protein evidence; northern blot for expression pattern analysis evidence). PMID 36835109
- aceB: aceB, malate synthase A
    activator, site cgatgactgaACAGGCAACAACAACCGATGAACTGGCTTTCACAAGGCCGTAtggcgagcag at 29.0 from the first gene; weak evidence (a person inferred or reviewed a computer inference of sequence function based on similarity to a consensus sequence.; high-throughput genomic selex-chip evidence; electrophoretic mobility shift assay with purified protein evidence; northern blot for expression pattern analysis evidence). PMID 36835109
- iclR: iclR, DNA-binding transcriptional repressor IclR
    activator, site tgcggttggtCGGGCCGAGAACACCGGCAACGTAGCGCGGTTTCTCTGGCGTGcgcgcggtcc at -583.0 from the first gene; weak evidence (a person inferred or reviewed a computer inference of sequence function based on similarity to a consensus sequence.; high-throughput genomic selex-chip evidence; electrophoretic mobility shift assay with purified protein evidence; northern blot for expression pattern analysis evidence). PMID 36835109
- fliE: fliE, flagellar protein FliE
    activator, site tctgggctgcAGTCGCATTCATCGCGCACCTCGTGGCTGATTATGGACGGCGTTattggcaaag at -204.5 from the first gene; strong evidence (a person inferred or reviewed a computer inference of sequence function based on similarity to a consensus sequence.; high-throughput genomic selex-chip evidence; high-throughput rna-seq evidence; gene expression analysis). PMID 25275371, 33318048, 36835109
- fliF: fliF, flagellar basal-body MS-ring and collar protein
    activator, site ctttgccaatAACGCCGTCCATAATCAGCCACGAGGTGCGCGATGAATGCGACTgcagcccaga at -10.0 from the first gene; strong evidence (a person inferred or reviewed a computer inference of sequence function based on similarity to a consensus sequence.; high-throughput genomic selex-chip evidence; high-throughput rna-seq evidence; gene expression analysis). PMID 25275371, 33318048, 36835109
- fliL: fliL, flagellar protein FliL
    activator, site cgctgacgacAAAGCGCAGCAACGCGTCGTGCCCTCACCGGTCTTCTACGCGCTggataccttc at 153.5 from the first gene; strong evidence (a person inferred or reviewed a computer inference of sequence function based on similarity to a consensus sequence.; high-throughput genomic selex-chip evidence; gene expression analysis; high-throughput rna-seq evidence). PMID 15941987, 25275371, 36835109
- ygbK (promoter ygbKp, sigma28): ygbK, putative 3-oxo-tetronate kinase YgbK
    activator, site cctgaacagcAATGCCTGCGCTACGTTGAAAGAGGCAGGTGCTTGCGGGGTTtctgataacg at -629.5 from the transcription start; weak evidence (high-throughput genomic selex-chip evidence; gene expression analysis). PMID 11520622, 36835109
- ppdAB-ygdB-ppdC-recC (promoter ppdAp, sigma28): ppdA, prepilin-type N-terminal cleavage/methylation domain-containing protein PpdA; ppdB, prepilin-type N-terminal cleavage/methylation domain-containing protein PpdB; ygdB, DUF2509 domain-containing protein YgdB; ppdC, prepilin-type N-terminal cleavage/methylation domain-containing protein PpdC; recC, exodeoxyribonuclease V subunit RecC
    activator; weak evidence (gene expression analysis). PMID 11520622
- glpABC (promoter glpAp, sigma70): glpA, anaerobic glycerol-3-phosphate dehydrogenase subunit A; glpB, anaerobic glycerol-3-phosphate dehydrogenase subunit B; glpC, anaerobic glycerol-3-phosphate dehydrogenase subunit C
    activator; weak evidence (gene expression analysis). PMID 11287152
- fliLMNOPQR (promoter fliLp1, sigma70): fliL, flagellar protein FliL; fliM, flagellar motor switch protein FliM; fliN, flagellar motor switch protein FliN; fliO, flagellar biosynthesis protein FliO; fliP, flagellar biosynthesis protein FliP; fliQ, flagellar biosynthesis protein FliQ; fliR, flagellar biosynthesis protein FliR
    activator, site tattttcgccTAACGTCAGAGGTAGCACCGTAATCCGCGTCTTTTCCCCGCTTTGttgcgctcaa at -51.0 from the transcription start; confirmed evidence (a person inferred or reviewed a computer inference of sequence function based on similarity to a consensus sequence.; chip-pcr evidence used in manual assertion; chip-seq evidence used in manual assertion; binding of purified proteins; gene expression analysis; high-throughput rna-seq evidence). PMID 15941987, 25275371, 7961507, 8866483
- napFDAGHBC-ccmABCDEFGH (promoter napFp1, sigma70): napF, ferredoxin-type protein; napD, NapA signal peptide-binding chaperone NapD; napA, periplasmic nitrate reductase subunit NapA; napG, ferredoxin-type protein NapG; napH, ferredoxin-type protein NapH; napB, periplasmic nitrate reductase cytochrome c550 protein; napC, menaquinol—cytochrome c reductase NapC; ccmA, cytochrome c maturation protein A; ccmB, cytochrome c maturation protein B; ccmC, cytochrome c maturation protein C; ccmD, cytochrome c maturation protein D; ccmE, periplasmic heme chaperone; ccmF, holocytochrome c synthase CcmF component; ccmG, thiol:disulfide oxidoreductase CcmG; ccmH, holocytochrome c synthase CcmH component
    activator; weak evidence (gene expression analysis). PMID 11287152
- hydN-hypF (promoter hydNp, sigma54): hydN, putative electron transport protein HydN; hypF, carbamoyl--[HypE] ligase
    activator; weak evidence (gene expression analysis). PMID 11287152
- napFDAGHBC-ccmABCDEFGH (promoter napFp2, sigma70): napF, ferredoxin-type protein; napD, NapA signal peptide-binding chaperone NapD; napA, periplasmic nitrate reductase subunit NapA; napG, ferredoxin-type protein NapG; napH, ferredoxin-type protein NapH; napB, periplasmic nitrate reductase cytochrome c550 protein; napC, menaquinol—cytochrome c reductase NapC; ccmA, cytochrome c maturation protein A; ccmB, cytochrome c maturation protein B; ccmC, cytochrome c maturation protein C; ccmD, cytochrome c maturation protein D; ccmE, periplasmic heme chaperone; ccmF, holocytochrome c synthase CcmF component; ccmG, thiol:disulfide oxidoreductase CcmG; ccmH, holocytochrome c synthase CcmH component
    activator; weak evidence (gene expression analysis). PMID 11287152
- fliAZY (promoter fliAp1, sigma70): fliA, RNA polymerase sigma factor FliA; fliZ, DNA-binding transcriptional regulator FliZ; tcyJ, cystine ABC transporter periplasmic binding protein
    activator, site gaatttacctGTAACCCCCAAATAACCCCTCATTTCACCCACTAATCGTCCGATTAaaaaccctgc at -52.5 from the transcription start; confirmed evidence (a person inferred or reviewed a computer inference of sequence function based on similarity to a consensus sequence.; binding of purified proteins; site mutation; chip-pcr evidence used in manual assertion; chip-seq evidence used in manual assertion; high-throughput genomic selex-chip evidence; electrophoretic mobility shift assay with purified protein evidence; gene expression analysis; high-throughput rna-seq evidence; northern blot for expression pattern analysis evidence). PMID 15941987, 21685294, 25275371, 36835109, 7961507, 8866483, 10650844
- mglBAC (promoter mglBp, sigma70): mglB, D-galactose/methyl-galactoside ABC transporter periplasmic binding protein; mglA, D-galactose/methyl-galactoside ABC transporter ATP binding subunit; mglC, D-galactose/methyl-galactoside ABC transporter membrane subunit
    repressor; weak evidence (gene expression analysis). PMID 11287152
- mdh (promoter mdhp1, sigma70): mdh, malate dehydrogenase
    repressor; weak evidence (gene expression analysis). PMID 11287152
- nrfABCDEFG (promoter nrfAp, sigma70): nrfA, cytochrome c552 nitrite reductase; nrfB, periplasmic nitrite reductase penta-heme c-type cytochrome; nrfC, putative menaquinol-cytochrome c reductase 4Fe-4S subunit; nrfD, putative menaquinol-cytochrome c reductase subunit NrfD; nrfE, putative cytochrome c-type biogenesis protein NrfE; nrfF, putative formate-dependent nitrite reductase complex subunit NrfF; nrfG, putative formate-dependent nitrite reductase complex subunit NrfG
    activator; weak evidence (gene expression analysis). PMID 11287152
- ycgR (promoter ycgRp, sigma28): ycgR, flagellar brake protein YcgR
    activator; weak evidence (gene expression analysis). PMID 11031114
- yhjH (promoter yhjHp, sigma28): pdeH, cyclic di-GMP phosphodiesterase PdeH
    activator; weak evidence (gene expression analysis). PMID 11031114
- fliDST (promoter fliDp2, sigma70): fliD, flagellar filament capping protein; fliS, flagellar biosynthesis protein FliS; fliT, flagellar biosynthesis protein FliT
    activator, site cattttttgtTAGTCGCCGAAATACTCTTTTCTCTGCCCCTTATTCCCGCTATTAaaaaaaacaa at -55.0 from the transcription start; strong evidence (a person inferred or reviewed a computer inference of sequence function based on similarity to a consensus sequence.; chip-pcr evidence used in manual assertion; high-throughput rna-seq evidence). PMID 15941987, 25275371
- fliE (promoter fliEp1, sigma70): fliE, flagellar protein FliE
    activator, site tcgtttttttCTATCCGCCAATAAACCCGTTTTTTTGTTGCTATTTAGCGCCTTTGtcttattgac at -55.0 from the transcription start; strong evidence (a person inferred or reviewed a computer inference of sequence function based on similarity to a consensus sequence.; chip-pcr evidence used in manual assertion; chip-seq evidence used in manual assertion; high-throughput rna-seq evidence; gene expression analysis). PMID 25275371, 33318048, 15941987
- fliFGHIJK (promoter fliFp1, sigma70): fliF, flagellar basal-body MS-ring and collar protein; fliG, flagellar motor switch protein FliG; fliH, flagellar biosynthesis protein FliH; fliI, flagellar export ATPase FliI; fliJ, flagellar biosynthesis protein FliJ; fliK, flagellar hook-length control protein
    activator, site gtcaataagaCAAAGGCGCTAAATAGCAACAAAAAAACGGGTTTATTGGCGGATAGaaaaaaacga at -55.0 from the transcription start; strong evidence (a person inferred or reviewed a computer inference of sequence function based on similarity to a consensus sequence.; chip-pcr evidence used in manual assertion; chip-seq evidence used in manual assertion; high-throughput rna-seq evidence; gene expression analysis). PMID 15941987, 25275371, 33318048
- gltIJKL-sroC (promoter gltIp1, sigma70): gltI, glutamate/aspartate ABC transporter periplasmic binding protein; sroC, small regulatory RNA SroC; gltJ, glutamate/aspartate ABC transporter membrane subunit GltJ; gltK, glutamate/aspartate ABC transporter membrane subunit GltK; gltL, glutamate/aspartate ABC transporter ATP binding subunit
    activator, site ataacgccttAAATGGCGAAGAAACGGTCTAAATAGGCTGATTCAAGGCATTtacgggagaa at -60.5 from the transcription start; strong evidence (a person inferred or reviewed a computer inference of sequence function based on similarity to a consensus sequence.; binding of purified proteins; gene expression analysis). PMID 15941987
- flgAMN (promoter flgAp, sigma70): flgA, flagellar basal body P-ring formation protein FlgA; flgM, anti-sigma factor for FliA (σ28); flgN, flagellar biosynthesis protein FlgN
    activator, site tacgcgcgcgTTATCGGCGGAATAAACGCAAAATGGGTCGCTATTTATGCCGTTGatggtcattg at -54.0 from the transcription start; strong evidence (a person inferred or reviewed a computer inference of sequence function based on similarity to a consensus sequence.; chip-pcr evidence used in manual assertion; chip-seq evidence used in manual assertion; high-throughput genomic selex-chip evidence; gene expression analysis; high-throughput rna-seq evidence). PMID 15941987, 25275371, 36835109
- flgBCDEFGHIJ (promoter flgBp, sigma70): flgB, flagellar basal-body rod protein FlgB; flgC, flagellar basal-body rod protein FlgC; flgD, flagellar biosynthesis, initiation of hook assembly; flgE, flagellar hook protein FlgE; flgF, flagellar basal-body rod protein FlgF; flgG, flagellar basal-body rod protein FlgG; flgH, flagellar L-ring protein; flgI, flagellar P-ring protein; flgJ, putative peptidoglycan hydrolase FlgJ
    activator, site caatgaccatCAACGGCATAAATAGCGACCCATTTTGCGTTTATTCCGCCGATaacgcgcgcg at -54.5 from the transcription start; confirmed evidence (a person inferred or reviewed a computer inference of sequence function based on similarity to a consensus sequence.; binding of purified proteins; chip-pcr evidence used in manual assertion; high-throughput chip-seq evidence; high-throughput genomic selex-chip evidence; electrophoretic mobility shift assay with purified protein evidence; gene expression analysis; high-throughput rna-seq evidence; northern blot for expression pattern analysis evidence). PMID 15941987, 25275371, 36835109
- yecR (promoter yecRp): yecR, lipoprotein YecR
    activator, site gacacctacaGATGGCAAGAAATAGCGCCTGCCAGGCGTCTTTTCCGGCCATTGtcgcagcact at -54.5 from the transcription start; confirmed evidence (a person inferred or reviewed a computer inference of sequence function based on similarity to a consensus sequence.; binding of purified proteins; chip-pcr evidence used in manual assertion; chip-seq evidence used in manual assertion; gene expression analysis; high-throughput rna-seq evidence). PMID 15941987, 25275371
- flhBAE (promoter flhBp, sigma70): flhB, flagellar biosynthesis protein FlhB; flhA, flagellar biosynthesis protein FlhA; flhE, flagellar protein FlhE
    activator, site tgtgtggcagCAAAAGCCCTAAATCCCGCCTGTTTTGCCCCTTACTCAAACCATTGaacgctttgc at -53.5 from the transcription start; confirmed evidence (a person inferred or reviewed a computer inference of sequence function based on similarity to a consensus sequence.; chip-pcr evidence used in manual assertion; chip-seq evidence used in manual assertion; binding of purified proteins; gene expression analysis; high-throughput rna-seq evidence). PMID 15941987, 25275371, 7961507

Regulon: FlhDC regulon
The FlhD and FlhC proteins are transcriptional factors that form heterohexamers (FlhD4C2) . The complex transcription factor is the principal regulator of bacterial flagellum biogenesis and swarming migration . This heteromeric regulator activates class II genes involved in the flagellar basal body , proteins of the export machinery, the flagellar σ subunit (FliA), and its anti-σ factor, FlgM . Currently, no inducer for this regulator has been reported in the literature. A microarray analysis showed that the master regulator, FlhD4C2, regulates several nonflagellar genes, but the direct effect has not been determined. It has been observed that although the flhDC operon remains expressed, the flagellar system is not always active; rather, spontaneous switching occurs, turning on and off the system, and this behavior appears to be dependent on YdiV, the anti-FlhDC protein . FlhD and FlhC are part of the unusual flhDC operon that encodes two transcriptional regulators .
Encoded by: flhD, flhC
Also called: FlhDC
Active forms: FlhDC
